ucmab (ZFIN:ZDB-GENE-040426-2368)
Organism: Danio rerio
Type: Gene Ontology causal activity model

Annotated activities:
- ucmab acts causally upstream of or within embryonic skeletal system development [mutant phenotype: PMID 21839171]
- ucmab has no recorded molecular function [no data found: GO_REF:0000015]